Mechanistic basis of secretory regulation in a neuroendocrine cell
Decoding the Molecular and Mutational Ambiguities of Gastroenteropancreatic Neuroendocrine Neoplasm Pathobiology. Mark Kidd, et al. Cell Mol Gastroenterol Hepatol. 2015 Mar;1(2):131-153. PMC5301133, F2

Mechanistic basis of secretory regulation in a neuroendocrine cell. Initial transcription and processing occurs in the nucleus and endoplasmic reticulum (ER) and thereafter secretory products accumulate in the trans-Golgi network (TGN). Subsequently, they are incorporated into immature vesicles that also contain other protein products destined for immature secretory vesicles (ISG). Multiple ISGs fuse into a mature secretory granule (MSG) in a process that involves calcium (Ca2+) influx, granule acidification, and prohormone processing as well as amine uptake (eg, serotonin). This sequence of processes is directed via positive regulatory inputs from diverse regulatory G-protein coupled receptors (GPCRs) (green). Ligand binding activates both signal pathways (PKA/cAMP, MAPK, PI3K/DAG/PKC) and membrane depolarization. Regulatory GPCRs are typically cell-type specific and include muscarinic, tastant, and trace amine receptors. Consequent upon activation MSGs are directed to the plasma membrane, and, after receptor-mediated Ca2+ influx, docking occurs at the cell membrane. This process involves the expression of a series of proteins including syntaxin (SY), synaptotagmin (ST), vesicle-associated membrane protein 2 (VAMP2) (V2), and synaptosomal-associated protein, 25-kDa (SNAP25) (S25) (green arrowheads). The ensuing vesicle-and-membrane fusion process culminates in MSG release of contents into the extracellular milieu (exocytosis). Inhibition of secretion occurs through a number of GPCRs (pink) (somatostatin > muscarinic > glutamate) which upon activation reverses the signaling pathway initiation process through dephosphorylation of signaling intermediates as well as inactivation of voltage-gated channels. Red dots = secretory protein. IUPHAR gene symbols are included for each of the GPCRs.

Possible Homo sapiens genes, matched automatically to the figure's text: DRD1, CCK, ADCYAP1R1, ADORA2A, DRD2
